Pathway: heme O biosynthesis
Organism: Azoarcus olearius

Class: Porphyrin-containing compound metabolism

Sub-pathway: heme O from protoheme
Step 1 of 1: Protoheme IX farnesyltransferase, gene ctaB (azo3294), UniProt A1KAQ4, EC 2.5.1.141
  heme b + (2E,6E)-farnesyl diphosphate + H2O = Fe(II)-heme o + diphosphate [RHEA:28070]
  Location: Cell inner membrane; Multi-pass membrane protein
  Evidence for the pathway: by sequence model
